Reaction: ADP-beta-D-ribose + [Dinitrogen reductase] = ADP-D-ribosyl-[dinitrogen reductase] + H2O
Mass and charge balanced.
Compounds:
- ADP-beta-D-ribose (MNXM1104545; chebi:191409), C15H23N5O14P2, charge 0, SMILES NC1=C2N=CN([C@@H]3O[C@H](COP(=O)(O)OP(=O)(O)OC[C@H]4O[C@@H](O)[C@H](O)[C@@H]4O)[C@@H](O)[C@H]3O)C2=NC=N1
- [Dinitrogen reductase] (MNXM91462; keggC:C03315), C7H13N5O2*2, charge 0, SMILES [*]NC(=O)[C@H](CCCNC(=N)N)NC([*])=O
- ADP-D-ribosyl-[dinitrogen reductase] (MNXM737187; keggC:C01253), C22H34N10O15P2*2, charge 0, SMILES [*]NC(=O)[C@H](CCCNC(=N)N[C@H]1O[C@H](COP(=O)(O)OP(=O)(O)OC[C@H]2O[C@@H](N3C=NC4=C3N=CN=C4N)[C@H](O)[C@@H]2O)[C@@H](O)[C@H]1O)NC([*])=O
- H2O (WATER; mnx:WATER), H2O, charge 0, SMILES [H]O[H]

The same reaction in each source database:
- KEGG: ADP-D-ribosyl-[dinitrogen reductase] + H2O <=> [Dinitrogen reductase] + ADP-ribose

Names: ADP-D-ribosyl-[dinitrogen reductase] ADP-ribosylhydrolase; ADP-ribosyl-[dinitrogen reductase] hydrolase
EC numbers: 3.2.2.24 (ADP-ribosyl-[dinitrogen reductase] hydrolase)
Source identifiers: KEGG R03446
MetaNetX MNXR148159
